Reaction: AH2 (MNXM1102421) + Myrtenal (MNXM7548) + 2 H2O (WATER) = A (MNXM35) + O2 (MNXM735438) + Myrtenol (MNXM7549)
Not balanced or not checked.

The same reaction in each source database:
- ModelSEED: O2 + Myrtenol + A = 2 H2O + Myrtenal + AH2

Names: Myrtenol dehydrogenase; R06402
EC numbers: 1.1.-.-
Source identifiers: ModelSEED rxn07106
MetaNetX MNXR135497
